Glycolysis / Gluconeogenesis in Clostridioides difficile 630
Subsystem of Larocque2014 - Clostridium metabolic network reconstruction (BioModels MODEL1407050000), a genome-scale metabolic model of Clostridioides difficile 630. It holds 26 reactions.

reaction | equation | compartment | EC | gene rule | PMID
ID_474: gluconolactonase | H2O + D-glucono-1,5-lactone → D-gluconate | cytosol | 3.1.1.17 | - | -
ID_221: dihydrolipoamide dehydrogenase | NAD+ + H-Gcv-protein-(dihydrolipoyl)lysine → NADH + H+ + H-Gcv-protein-(lipoyl)lysine | cytosol | 1.8.1.4 | - | -
ID_414: ATP:alpha-D-glucose 6-phosphotransferase | ATP + alpha-D-glucose → ADP + alpha-D-glucose 6-phosphate | cytosol | 2.7.1.2 | - | -
ID_55: alpha-D-glucose 6-phosphate ketol-isomerase | alpha-D-glucose 6-phosphate ⇌ D-fructose-6-phosphate | cytosol | 5.3.1.9 | - | -
ID_623: beta-D-glucose 6-phosphate ketol-isomerase | D-fructose-6-phosphate ⇌ beta-D-glucose-6-phosphate | cytosol | 5.3.1.9 | - | -
ID_499: glucose-6-phosphate 1-epimerase | beta-D-glucose-6-phosphate ⇌ alpha-D-glucose 6-phosphate | cytosol | 5.1.3.15 | - | -
ID_401: phosphoglucomutase | alpha-D-glucose 6-phosphate ⇌ alpha-D-glucose 1-phosphate | cytosol | 5.4.2.2 | - | -
ID_39: D-glucose 1-phosphate phosphohydrolase | H2O + alpha-D-glucose 1-phosphate → phosphate + beta-D-glucose | cytosol | 3.1.3.10 | - | -
ID_659: ATP:beta-D-glucose 6-phosphotransferase | ATP + beta-D-glucose → ADP + beta-D-glucose-6-phosphate | cytosol | 2.7.1.2 | - | -
ID_723: D-glucose aldose-ketose-isomerase | beta-D-glucose ⇌ D-fructose | cytosol | 5.3.1.5 | - | -
ID_147: D-glucose 1-epimerase | alpha-D-glucose ⇌ beta-D-glucose | cytosol | 5.1.3.3 | - | -
ID_497: ATP:oxaloacetate carboxylyase | ATP + oxaloacetate → phosphoenolpyruvate + ADP + CO2 | cytosol | 4.1.1.49 | - | -
ID_391: phosphopyruvate hydratase | phosphoenolpyruvate + H2O ⇌ 2-phospho-D-glycerate | cytosol | 4.2.1.11 | - | -
ID_179: phosphoglycerate mutase | 2-phospho-D-glycerate ⇌ 3-phospho-D-glycerate | cytosol | 5.4.2.1 | - | -
ID_624: D-glyceraldehyde 3-phosphate:NADP+ oxidoreductase | H2O + NADP+ + D-glyceraldehyde-3-phosphate ⇌ H+ + NADPH + 3-phospho-D-glycerate | cytosol | 1.2.1.9 | - | -
ID_233: phosphoglycerate kinase | ATP + 3-phospho-D-glycerate ⇌ ADP + 1,3-bisphospho-D-glycerate | cytosol | 2.7.2.3 | - | -
ID_393: glyceraldehyde-3-phosphate dehydrogenase (phosphorylating) NADP | H+ + NADPH + 1,3-bisphospho-D-glycerate ⇌ phosphate + NADP+ + D-glyceraldehyde-3-phosphate | cytosol | 1.2.1.13 | - | -
ID_285: glyceraldehyde-3-phosphate dehydrogenase (phosphorylating) | NADH + H+ + 1,3-bisphospho-D-glycerate ⇌ phosphate + NAD+ + D-glyceraldehyde-3-phosphate | cytosol | 1.2.1.12 | - | -
ID_597: triose-phosphate isomerase | D-glyceraldehyde-3-phosphate ⇌ dihydroxyacetone phosphate | cytosol | 5.3.1.1 | - | -
ID_252: ATP:pyruvate 2-O-phosphotransferase | phosphoenolpyruvate + ADP ⇌ pyruvate + ATP | cytosol | 2.7.1.40 | - | -
ID_662: L-lactate dehydrogenase | pyruvate + NADH + H+ → NAD+ + (S)-lactate | cytosol | 1.1.1.27 | - | -
ID_53: pyruvate:ferredoxin oxidoreductase | pyruvate + CoA + 2 oxidized ferredoxin ⇌ acetyl-CoA + CO2 + 2 H+ + 2 reduced ferredoxin | cytosol | 1.2.7.1 | - | -
ID_656: AMP:fructose-1,6-bisphosphate phosphotransferase | AMP + fructose-1,6-bisphosphate → ADP + D-fructose-6-phosphate | cytosol | 2.7.1.146 | - | -
ID_383: ethanol dehydrogenase | NAD+ + ethanol ⇌ NADH + H+ + acetaldehyde | cytosol | 1.1.1.1 | - | -
ID_360: acetaldehyde:NAD+ oxidoreductase (acetate forming) | H2O + NAD+ + acetaldehyde → NADH + H+ + acetate | cytosol | 1.2.1.3 | - | -
ID_140: acetate:CoA ligase (AMP-forming) | CoA + ATP + acetate → acetyl-CoA + diphosphate + AMP | cytosol | 6.2.1.1 | - | -